Organism: Mus musculus
Source: miRTarBase
Content: experimentally tested microRNA to target interactions; genes are those of the organism named

Weak evidence from HITS-CLIP聽, PMID 24038734 (4):
Cask, Dmpk, Npepps, Pdcd1

microRNA: hsa-miR-497-5p
